ACE (angiotensin I converting enzyme (peptidyl-dipeptidase A) 1)
Signalling relations curated in SPIKE. Organism: Homo sapiens.

- Upstream: MYC inhibits (-) ACE by transcription regulation. MYC putative target genes [Zeller 2006, PMID 17093053]